Possible Homo sapiens genes, matched automatically to the figure's text: BMP4, ZNF423, CTNNB1, ADIPOQ

Caption: Molecular mechanisms of adipogenesis. Adipogenesis can be divided into two phases: commitment and terminal differentiation. Bone morphogenetic protein 4 (BMP4) induces mesenchymal progenitor cells to the adipocyte lineage as part of the adipogenic commitment. As a result of BMP4 signaling pathways, committed preadipocytes express the transcriptional activator zinc-finger protein 423 (ZNF423), a fundamental determinant of preadipocyte cell fate. The commitment phase also requires coordinated inhibition of several pathways [e.g., wingless-type mouse mammary tumor virus integration site family (WNT) and wnt1-inducible-signalling pathway protein 2 (WISP2)]. During terminal differentiation phase, committed preadipocytes arrest their growth and activate early differentiation markers, including peroxisome proliferator-activated receptor-γ (PPARγ) and transcription co-activators CCAAT/enhancer-binding protein α (C/EBPα). C/EBPα and PPARγ induce and maintain the expression of key adipogenic genes (GLUT4, AP2, and ADIPOQ), which are necessary for normal adipocyte function. WISP2, WNT1-inducible signaling pathway protein 2; DKK1, proadipogenic factors Dickkopf 1. LRP5/6, lipoprotein-receptor-related protein-5 or -6; GLUT4, glucose transporter type 4; AP2, adipocyte fatty acid-binding protein 2.
Paper: Adipose Tissue Dysfunction as Determinant of Obesity-Associated Metabolic Complications. Michele Longo, et al. Int J Mol Sci. 2019 May;20(9):2358. PMC6539070, F2
Pathway figure: Molecular mechanisms of adipogenesis
